A KEGG ortholog group

Functional classification
KEGG Orthology (KO) > Brite Hierarchies > Protein families: genetic information processing > Transcription factors
Transcription factors > Eukaryotic type > Other transcription factors > Others

This ortholog is immediate early response gene 2.
KEGG ortholog K28201
Symbol: IER2

Genes in model organisms
Homo sapiens (human): IER2
Mus musculus (house mouse): Ier2
Rattus norvegicus (rat): Ier2
Danio rerio (zebrafish): ier2b, ier2a

References
Takaya T et al. Functional analyses of immediate early gene ETR101 expressed in yeast. Biosci Biotechnol Biochem 73:1653-60 (2009) PMID:19584537
Neeb A et al. The immediate early gene Ier2 promotes tumor cell motility and metastasis, and predicts poor survival of colorectal cancer patients. Oncogene 31:3796-806 (2012) PMID:22120713
Ueda T et al. IER family proteins are regulators of protein phosphatase PP2A and modulate the phosphorylation status of CDC25A. Cell Signal 55:81-89 (2019) PMID:30599213
